Metabolic pathways in cancer
The Mitochondrial ATP Synthase/IF1 Axis in Cancer Progression: Targets for Therapeutic Intervention. Sonia Domínguez-Zorita, et al. Cancers (Basel). 2023 Aug;15(15). PMC10417293, F1

Metabolic pathways in cancer. The color-coded scheme illustrates the major cancer-promoted changes in relevant metabolic pathways observed in human carcinomas. Glycolysis, fermentation, pentose phosphate pathway (PPP), lipogenesis and glutaminolysis are enhanced (red circles) in carcinomas. However, the mitochondrial oxidation of pyruvate, β-oxidation (β-Ox.), tricarboxylic acid (TCA) cycle and oxidative phosphorylation (OXPHOS) are marginally increased (pink circles) or diminished when compared to the activation of metabolic pathway in the cytoplasm. Glucose enters the cell by specific transporters and is metabolized at high rate through glycolysis to provide precursors such as glycerol-3-P and amino acids for lipid and protein synthesis (green box), respectively. Pyruvate is reduced to lactate in fermentation to regenerate NAD+ to allow glycolysis to proceed and is exported from the cell. In addition, glucose is catabolized through the PPP to obtain NADPH (orange box), for biosynthetic processes and the maintenance of the cellular redox state, and ribose-5-P, for nucleic acid biosynthesis (green box). In the mitochondria, pyruvate is oxidized to generate acetyl-CoA that feeds the TCA cycle. Fatty acids (FA) oxidation also feeds acetyl-CoA to the TCA cycle. Citrate in the TCA cycle is drained to the cytoplasm for the biosynthesis of FA and cholesterol. Glutaminolysis feeds the TCA cycle with glutamate. The electrons obtained in the oxidation of pyruvate and FA are transferred to the electron transport chain system for the synthesis of the ATP by OXPHOS (purple)
